Pathway figure: PB1 protein of influenza A virus inhibits the innate immune response by targeting MAVS for NBR1-mediated selective autophagic degradation
Paper: The PB1 protein of influenza A virus inhibits the innate immune response by targeting MAVS for NBR1-mediated selective autophagic degradation. Yan Zeng, et al. PLoS Pathog. 2021 Feb;17(2):e1009300. PMC7880438, F8
Possible Homo sapiens genes, matched automatically to the figure's text: NBR1, MAVS, RNF5, TBK1, IRF3

Caption: Black arrows indicate RIG-I/MAVS mediated type I IFN signaling pathway; green arrow indicates the expression of PB1 protein; red arrows indicate the process of PB1-mediated autophagic degradation of MAVS.
